nyx (ZFIN:ZDB-GENE-061026-3)
GO-CAM causal activity model. Organism: Danio rerio.

Annotated activities:
- nyx acts causally upstream of or within optokinetic behavior [mutant phenotype: PMID 17004930]
- nyx acts causally upstream of or within visual perception [mutant phenotype: PMID 17004930]